Pathway figure: MSH biosynthesis pathway
Paper: Precise Null Deletion Mutations of the Mycothiol Synthesis Genes Reveal Their Role in Isoniazid and Ethionamide Resistance in Mycobacterium smegmatis . Xia Xu, et al. Antimicrob Agents Chemother. 2011 Jul;55(7):3133-3139. PMC3122461, F1

Caption: (A) MSH biosynthesis pathway. The MSH glycosyltransferase MshA links inositol-1-phosphate (Ins-P) to N-acetylglucosamine (GlcNAc). The product is dephosphorylated and deacetylated by the phosphatase MshA2 and the deacetylase MshB, respectively. The ligase MshC condenses cysteine and GlcN-Ins in an ATP-dependent manner, and the acetyltransferase MshD synthesizes MSH (AcCys-GlcN-Ins). CoA, coenzyme A. (B) Structure of fCys-GlcN-Ins.
